Text mining of the figure suggests these Homo sapiens genes: EGF, EGFR, ARF6, WNT5A
Text mining of the figure suggests these Mus musculus genes: Egf, Egfr, Arf6, Wnt5a

Caption: In summary, we have identified a signaling pathway that is implicated in EGF-induced gastric cancer cell EMT. EGF treatment can lead to the activation of the Arf6/ERK cascade in gastric cancer cells and contribute to P-ERK binding to Wnt5a promoter region, thereby suppressing Wnt5a expression at transcriptional level, and low Wnt5a protein expression allows EGF to induce EMT in gastric cancer cells.
Paper: EGF-reduced Wnt5a transcription induces epithelial-mesenchymal transition via Arf6-ERK signaling in gastric cancer cells. Yujie Zhang, et al. Oncotarget. 2015 Mar 30;6(9):7244-7261. PMC4466682, F9
Pathway figure: EGF-reduced Wnt5a transcription induces epithelial-mesenchymal transition via Arf6-ERK signaling in gastric cancer cells
